Class: enzyme

Ligands:
7-hydroxystaurosporine (inhibitor, inhibition; pIC50 7.5; human; PMID 11896604)
BX-795 (inhibitor, inhibition; pIC50 8.0; human; PMID 15772071)
BX-912 (inhibitor, inhibition; pIC50 7.6; human; PMID 15772071)
GSK2334470 (inhibitor, inhibition; pIC50 8.6; human; PMID 21341675)
OSU-03012 (inhibitor, inhibition; pIC50 8.1; human; PMID 15205346)
PHT-427 (inhibitor, inhibition; pKi 5.3; human; PMID 20197390)
compound 1 [PMID: 20005102] (inhibitor, inhibition; pIC50 7.3; human; PMID 20005102)

Target: 3-phosphoinositide dependent protein kinase 1
Family: PDK1 family
Genes: human PDPK1; mouse Pdpk1; rat Pdpk1